2 reactions in ModelSEED biochemistry, ordered through shared intermediates.

1. NAD + L-Malate <=> NADH + Oxaloacetate + H+
  (S)-malate:NAD+ oxidoreductase, rxn00248; EC 1.1.1.299, 1.1.1.37; dG'0 5.6 +/- 1.1 kcal/mol (openTECR)
2. 2-Oxoglutarate + L-Aspartate <=> L-Glutamate + Oxaloacetate
  L-Aspartate:2-oxoglutarate aminotransferase, rxn00260; EC 2.6.1.1; dG'0 1.1 +/- 0.1 kcal/mol (openTECR)

The MetaCyc pathway above is L-aspartate degradation II.
Classes: L-glutamate Degradation; ; ; Proteinogenic Amino Acid Degradation; Amino Acid Degradation; Generation of Precursor Metabolite and Energy; Degradation/Utilization/Assimilation
Contained in: C4 photosynthetic carbon assimilation cycle, NAD-ME type; anaerobic energy metabolism (invertebrates, cytosol); partial TCA cycle (obligate autotrophs); superpathway of anaerobic energy metabolism (invertebrates); TCA cycle; Methanobacterium thermoautotrophicum biosynthetic metabolism
Contains: L-aspartate biosynthesis; L-aspartate degradation I